DAD1 (defender against cell death 1)
Signalling relations curated in SPIKE. Organism: Homo sapiens.

Interacts with: HLA-B (Y2H) [PMID 17145710]; IKBKE (Y2H) [PMID 17145710]; EPB41 (Y2H) [PMID 17145710]